Reaction: 7'-hydroxyabscisate + an oxidized flavin + H2O = 2-cis-(+)-abscisate + a reduced flavin + O2
Not balanced or not checked.
Compounds:
- 7'-hydroxyabscisate (MNXM1371650; metacycM:CPD-17688), C15H19O5, charge -1, SMILES CC(=C/C(=O)[O-])/C=C/[C@@]1(O)C(CO)=CC(=O)CC1(C)C
- an oxidized flavin (MNXM729100; chebi:60531), C12H8N4O2*, charge -1, SMILES [*]N1C2=CC(C)=C(C)C=C2N=C2C(=O)[N-]C(=O)N=C21
- H2O (WATER; mnx:WATER), H2O, charge 0, SMILES [H]O[H]
- 2-cis-(+)-abscisate (MNXM725931; chebi:37569), C15H19O4, charge -1, SMILES CC1=CC(=O)CC(C)(C)[C@@]1(O)/C=C/C(C)=C\C(=O)[O-]
- a reduced flavin (MNXM728238; chebi:62787), C12H11N4O2*, charge 0, SMILES [*]N1C2=CC(C)=C(C)C=C2NC2=C1NC(=O)NC2=O
- O2 (MNXM735438; chebi:15379), O2, charge 0, SMILES O=O

The same reaction in each source database:
- MetaCyc: 2-cis-abscisate + a reduced [NADPH-hemoprotein reductase] + dioxygen => 7'-hydroxyabscisate + an oxidized [NADPH-hemoprotein reductase] + H2O

Names: aabscisic acid 7'-hydroxylase
EC numbers: 1.14.14
Source identifiers: MetaCyc RXN-16465
MetaNetX MNXR120110
